MNXR114669: (8S)-3',8-cyclo-7,8-dihydroguanosine 5'-triphosphate lyase (cyclic pyranopterin phosphate-forming)

Reaction: (8S)-3',8-cyclo-7,8-dihydroguanosine 5'-triphosphate (MNXM1100966) + H(+) (MNXM1) + H2O (WATER) = precursor Z hydrate (MNXM1103916) + diphosphate (MNXM11)
Mass and charge balanced.
Compounds:
- (8S)-3',8-cyclo-7,8-dihydroguanosine 5'-triphosphate (MNXM1100966; chebi:131766), C10H12N5O14P3, charge -4, SMILES NC1=NC2=C(N[C@H]3N2[C@@H]2O[C@H](COP(=O)([O-])OP(=O)([O-])OP(=O)([O-])[O-])[C@]3(O)[C@H]2O)C(=O)N1
- H(+) (MNXM1; mnx:PROTON), H, charge 1, SMILES [H+]
- H2O (WATER; mnx:WATER), H2O, charge 0, SMILES [H]O[H]
- precursor Z hydrate (MNXM1103916; chebi:60210), C10H14N5O8P, charge 0, SMILES NC1=NC2=C(N[C@@H]3[C@H](N2)O[C@@H]2COP(=O)(O)O[C@@H]2C3(O)O)C(=O)N1
- diphosphate (MNXM11; chebi:33019), HO7P2, charge -3, SMILES [H]OP(=O)([O-])OP(=O)([O-])[O-]
EC numbers: 4.6.1.17 (cyclic pyranopterin monophosphate synthase)

The same reaction in each source database:
- KEGG R11372 ((8S)-3',8-cyclo-7,8-dihydroguanosine 5'-triphosphate lyase (cyclic pyranopterin phosphate-forming)): (8S)-3',8-Cyclo-7,8-dihydroguanosine 5'-triphosphate + H2O <=> Precursor Z + Diphosphate
- ModelSEED rxn45996: H2O + (8S)-3',8-cyclo-7,8-dihydroguanosine 5'-triphosphate = PPi + Precursor Z
